Pathway figure: Transcriptomic and physiological analyses reveal temporal changes contributing to the delayed healing response to arterial injury in diabetic rats
Paper: Transcriptomic and physiological analyses reveal temporal changes contributing to the delayed healing response to arterial injury in diabetic rats. Sampath Narayanan, et al. JVS Vasc Sci. 2023;4:100111. PMC10372325, F6
Text mining of the figure suggests these Homo sapiens genes: NFE2L2, JUND, CEBPA, CEBPB, TCF4, JUNB, GATA4, SMAD3, PML, EP300, IRF1, FOXP3, NOTCH1, CTNNB1, SP2, UBTF, TP53, BHLHE40, BATF, CLOCK

Caption: Transcription factor-protein-protein interaction networks (TF-PPI) key pathway modulators in diabetes. A network of significantly modulated TF-PPIs for intact (A) and injured vessels at different timepoints - 20 hours (B), 2 weeks (C), and 6 weeks (D). Significantly up- and down-regulated genes from each timepoint comparing Goto-Kakizaki (GK) vs Wistar rats, were used to obtain TF-PPI, and this information was fed into STRING database to generate the network. The top 10 up- and 10 down-regulated TFs are shown in the network above. Up- and down-regulated TFs are indicated in green and red nodes respectively. Size of the nodes indicate the levels of P-value. All the interactions were predicted with the adjusted P-value < .05.
